MIR221 (microRNA 221)
Signalling relations curated in SPIKE. Organism: Homo sapiens.

- Member of: mir-221 (family)
- Downstream: MIR221 inhibits (-) DDIT4. Luciferase activity assay [Pineau 2010, PMID 20018759]
- Downstream: MIR221 inhibits (-) BMF. Luciferase activity assay [Gramantieri 2009, PMID 19671867]
- Downstream: MIR221 inhibits (-) BCL2L11. Luciferase activity assay [Terasawa 2009, PMID 19438724]
- Downstream: MIR221 inhibits (-) TBK1. Real-Time RT-PCR [Pineau 2010, PMID 20018759]
- Downstream: MIR221 inhibits (-) BNIP3L. Real-Time RT-PCR [Pineau 2010, PMID 20018759]
- Downstream: MIR221 inhibits (-) FOS. Luciferase activity assay [Ichimura 2010, PMID 20299489]
- Downstream: MIR221 inhibits (-) KIT [Felli 2005, PMID 16330772] [Igoucheva 2009, PMID 19126397]
- Downstream: MIR221 inhibits (-) ESR1. quantitative RT-PCR [Zhao 2008, PMID 18790736]
- Downstream: MIR221 inhibits (-) CDKN1C. activity assay [Medina 2008, PMID 18413744] [Wan 2011, PMID 21741842] [Fornari 2008, PMID 18521080]
- Downstream: MIR221 inhibits (-) CDKN1B by mrna stability [Miller 2008, PMID 18708351] [Galardi 2007, PMID 17569667] [Felicetti 2008, PMID 18417445] [Wan 2011, PMID 21741842] [Zhang 2009, PMID 19424584] [Gillies 2007, PMID 17721077] [Park 2009, PMID 19730150] [Mercatelli 2008, PMID 19107213] [Medina 2008, PMID 18413744] [Fornari 2008, PMID 18521080]
- Downstream: MIR221 inhibits (-) ICAM1. Luciferase activity assay [Hu 2010, PMID 20110463]